Reactions and enzymes of one metabolic pathway
- no enzyme assigned: diphenylamine + dioxygen + NADH + H+ = aniline + catechol + NAD+
   note: natural substrates
   ids: MetaCyc RXN-11506
Gene names in square brackets are Swiss-Prot proteins with that EC number.

Pathway: diphenylamine degradation (MetaCyc pathway; reactions matched in BKMS-react)